# hofMNOP

Organism: Escherichia coli K-12 MG1655
Source: RegulonDB 14.5
Location: 3520615-3522751, reverse strand
Promoter sequences: the transcription start is the capital letter

Genes in order:
1. hofM (b3395): DNA utilization protein HofM
2. hofN (b3394): DNA utilization protein HofN
3. hofO (b3393): DNA utilization protein HofO
4. hofP (b3392): DNA utilization protein HofP

Transcription units:
- hofM, hofN, hofO, hofP, from promoter hofMp (sigma38), start -177 from hofM, sequence ttaatgtcgccacatccggcagttgtggctcgatgtagcggtataggccataaatcgagcCtgctcccagcagaatgcaac; activated by CRP-cyclic-AMP. Weak evidence.
